Thermodynamics of the reactions of 4-hydroxy-2-oxoglutarate aldolase (EC 4.1.3.16), NIST TECRDB

4-hydroxy-2-oxoglutarate(aq) = pyruvate(aq) + glyoxylate(aq)
  Rosso R.G.; Adams E.; J. Biol. Chem.; 242 5524 (1967). Method: enzymatic assay, spectrophotometry, and chemical analysis. Buffer: Tris (0.013 mol dm-3).
  - K' 0.01, T 310.15 K, pH 8.4, rating B
4-hydroxy-2-oxoglutarate(aq) = pyruvate(aq) + glyoxylate(aq)
  Maitra U.; Dekker E.E.; J. Biol. Chem.; 239 1485 (1964). Method: spectrophotometry. Buffer: Tris (0.1 mol dm-3) + HCl.
  - K' 0.012, T 310.15 K, pH 8.4, rating C
4-hydroxy-2-oxoglutarate(aq) = pyruvate(aq) + glyoxylate(aq)
  Kuratomi K.; Fukunaga K.; Biochim. Biophys. Acta; 78 617 (1963). Method: spectrophotometry. Buffer: potassium phosphate (0.075 mol dm-3).
  - K' 0.0037, T 310.15 K, pH 7.5, rating C